Participants:
- phenylacetyl-CoA [phenylacetyl-CoA(4−)]: CHEBI:57390; formula C29H38N7O17P3S, charge -4; SMILES CC(C)(COP(=O)([O-])OP(=O)([O-])OC[C@H]1O[C@@H](n2cnc3c(N)ncnc32)[C@H](O)[C@@H]1OP(=O)([O-])[O-])[C@@H](O)C(=O)NCCC(=O)NCCSC(=O)Cc1ccccc1
- H2O [water]: CHEBI:15377; formula H2O, charge 0; SMILES O
- 2-phenylacetate [phenylacetate]: CHEBI:18401; formula C8H7O2, charge -1; SMILES O=C([O-])Cc1ccccc1
- CoA [coenzyme A(4−)]: CHEBI:57287; formula C21H32N7O16P3S, charge -4; SMILES CC(C)(COP(=O)([O-])OP(=O)([O-])OC[C@H]1O[C@@H](n2cnc3c(N)ncnc32)[C@H](O)[C@@H]1OP(=O)([O-])[O-])[C@@H](O)C(=O)NCCC(=O)NCCS
- H(+) [hydron]: CHEBI:15378; formula H, charge 1; SMILES [H+]
Reaction SMILES (left to right): CC(C)(COP(=O)([O-])OP(=O)([O-])OC[C@H]1O[C@@H](N2C=NC3=C2N=CN=C3N)[C@H](O)[C@@H]1OP(=O)([O-])[O-])[C@@H](O)C(=O)NCCC(=O)NCCSC(=O)CC1=CC=CC=C1.[H]O[H]>>O=C([O-])CC1=CC=CC=C1.CC(C)(COP(=O)([O-])OP(=O)([O-])OC[C@H]1O[C@@H](N2C=NC3=C2N=CN=C3N)[C@H](O)[C@@H]1OP(=O)([O-])[O-])[C@@H](O)C(=O)NCCC(=O)NCCS.[H+]
Status: approved, chemically balanced.

Literature: PMID:16464851

These participants make up RHEA:70427: phenylacetyl-CoA + H2O = 2-phenylacetate + CoA + H(+)
Gene Ontology function: GO:0016289 acyl-CoA hydrolase activity
Cross-references: EcoCyc RXN0-7104; MetaCyc RXN0-7104; KEGG R09840
Specific form of: an acyl-CoA + H2O = a carboxylate + CoA + H(+) (RHEA:70423)
